Organism: Homo sapiens

Subunits:
Mitochondrial import inner membrane translocase subunit Tim17-A (TIMM17A, UniProt Q99595). Essential component of the TIM23 complex, a complex that mediates the translocation of transit peptide-containing proteins across the mitochondrial inner membrane.
Mitochondrial import inner membrane translocase subunit Tim17-B (TIMM17B, UniProt O60830). Essential component of the TIM23 complex, a complex that mediates the translocation of transit peptide-containing proteins across the mitochondrial inner membrane.
Mitochondrial import inner membrane translocase subunit Tim23 (TIMM23, UniProt O14925). Essential component of the TIM23 complex, a complex that mediates the translocation of transit peptide-containing proteins across the mitochondrial inner membrane.
Mitochondrial import inner membrane translocase subunit TIM44 (TIMM44, UniProt O43615). Essential component of the PAM complex, a complex required for the translocation of transit peptide-containing proteins from the inner membrane into the mitochondrial matrix in an ATP-dependent manner. Recruits mitochondrial HSP70 to drive protein translocation into the matrix using ATP as an energy source.

Enzyme or complex: TIM (TIMM17ab, TIMM23, TIMM44) complex, mitochondrial